The Plastid Outer Envelope Porin of 37 kDa (OEP37) Family (TC 1.B.47)

Transporter Classification Database family. Class 1: Channels/Pores; subclass 1.B: β-Barrel Porins. Superfamily: Outer Membrane Pore-forming Protein III (OMPP-III) Superfamily.

The chloroplast outer envelope protein OEP37 is a β-barrel protein of the outer chloroplast membrane. The reconstituted recombinant protein OEP37 from pea forms a rectifying high conductance channel with a main conductance of 500 picosiemens (symmetrical 250 mm KCl). The OEP37 channel is cation-selective (PK+/PCl- = 14:1) with a voltage-dependent open probability maximum at Vmem = 0 mV. The channel pore reveals an hourglass-shaped form with different diameters for the vestibule and restriction zone. The diameters of the vestibule at the high conductance side were estimated as d = 3.0 nm and the restriction zone as d = 1.5 nm. The OEP37 channel displayed a nanomolar affinity for the precursor of the chloroplast inner membrane protein Tic32, which is imported into the chloroplast through an unknown pathway. Pre-proteins imported through the usual Toc pathway and synthetic control peptides, however, did not show a comparable block of the OEP37 channel.

In addition to the electrophysiological characterization, gene expression of OEP37 in Arabidopsis thaliana was studied. Transcripts of AtOEP37 were ubiquitously expressed throughout plant development and accumulated in early germinating seedlings as well as in late embryogenesis. The plastid intrinsic protein could be detected in isolated chloroplasts of cotyledons and rosette leaves. However, the knock-out mutant oep37-1 shows that the proper function of this single copy gene is not essential for development of the mature plant. Moreover, import of Tic32 into chloroplasts of oep37-1 was not impaired when compared with wild type. Thus, OEP37 may constitute a novel peptide-sensitive ion channel in the outer envelope of plastids functioning during embryogenesis and germination.

Oep37 shows up to twenty potential TM β-strands. They occur throughout its length. Two homologues are found in rice.

The generalized reaction catalyzed by Oep37 is:

Cations (in) Cations (out)